Reaction: 5-hydroxymethylfurfural (MNXM10320) + O2 (MNXM735438) + H2O (WATER) = H2O2 (MNXM732620) + 5-hydroxymethyl-2-furoic acid (MNXM83138)
Mass and charge balanced.
Compounds:
- 5-hydroxymethylfurfural (MNXM10320; chebi:412516), C6H6O3, charge 0, SMILES O=CC1=CC=C(CO)O1
- O2 (MNXM735438; chebi:15379), O2, charge 0, SMILES O=O
- H2O (WATER; mnx:WATER), H2O, charge 0, SMILES [H]O[H]
- H2O2 (MNXM732620; chebi:16240), H2O2, charge 0, SMILES [H]OO[H]
- 5-hydroxymethyl-2-furoic acid (MNXM83138; chebi:89118), C6H6O4, charge 0, SMILES O=C(O)C1=CC=C(CO)O1

The same reaction in each source database:
- KEGG: 5-Hydroxymethyl-2-furaldehyde + H2O + Oxygen <=> 5-Hydroxymethyl-2-furoate + Hydrogen peroxide
- ModelSEED: H2O + O2 + HMF = H2O2 + H+ + 5-hydroxymethylfurfural-2-furoate

Names: RXN-13090.c

Source identifiers: KEGG R10216, ModelSEED rxn23375
MetaNetX MNXR113577
